CMP-3-deoxy-D-manno-octulosonate biosynthesis in Flavobacterium johnsoniae (strain ATCC 17061 / DSM 2064 / JCM 8514 / BCRC 14874 / CCUG 350202 / NBRC 14942 / NCIMB 11054 / UW101) (Cytophaga johnsonae)

Class: Nucleotide-sugar biosynthesis

Sub-pathway: CMP-3-deoxy-D-manno-octulosonate from 3-deoxy-D-manno-octulosonate and CTP
Step 1 of 1: 3-deoxy-manno-octulosonate cytidylyltransferase, gene kdsB (Fjoh_4513), UniProt A5FBA3, EC 2.7.7.38
  3-deoxy-alpha-D-manno-oct-2-ulosonate + CTP = CMP-3-deoxy-beta-D-manno-octulosonate + diphosphate [RHEA:23448]
  Location: Cytoplasm
  Evidence for the pathway: by sequence model
